ochratoxin A
Daphnia magna, Comparative Toxicogenomics Database, MeSH C025589

Effects on cell and tissue processes:
- [Gliotoxin co-treated with ochratoxin A] results in decreased heart contraction, in Heart (PMID 38759715)
- ochratoxin A results in decreased heart contraction, in Heart (PMID 38759715)
